EC 3.4.11.1: leucyl aminopeptidase (BRENDA) (part 2 of 19)
Reaction: release of an N-terminal amino acid, Xaa-/-Yaa-, in which Xaa is preferably Leu, but may be other amino acids including Pro although not Arg or Lys, and Yaa may be Pro. Amino acid amides and methyl esters are also readily hydrolysed, but rates on arylamides are exceedingly low

Protein (continued):
- wound-inducible enzyme; Solanum lycopersicum [Gu 2002]
- A0A060A630; Acanthamoeba castellanii [Lee 2015]
- A0A2I7M6F6; Taenia pisiformis [Zhang 2018b]
- A0A336UEJ6; Echinococcus granulosus [Wu 2018]
- A0A3S6IVW5 (a strain of deep-sea bacteria isolated from hydrothermal vents fluid); Pseudoalteromonas telluritireducens, Pseudoalteromonas telluritireducens DSM 16098 [Zhang 2018a]
- BgLAP (C5NSV0); Babesia gibsoni [Jia 2009]
- C6FWG9; Clonorchis sinensis [Deng 2012]
- C6FWG9, C6FWH0; Clonorchis sinensis [Kang 2012]
- cgd5_2600 (Q5CRI9); Cryptosporidium parvum, Cryptosporidium parvum Iowa II [Kang 2011]
- DKAM_0589 (B8D484); Desulfurococcus amylolyticus, Desulfurococcus amylolyticus DSM 18924 [Slutskaya 2012]
- ERAP2 (Q6P179) (isozyme ERAP1; isozyme ERAP2; ERAP2 (Q6P179): two isozyme ERAP2); Homo sapiens [Fruci 2006]
- ERAP2 (Q6P179), ERAP1 (Q9NZ08); Homo sapiens [Papakyriakou 2015]
- frvX (O59196); Pyrococcus horikoshii, Pyrococcus horikoshii OT-3 [Russo 2004, Dura 2005, Borissenko 2005]
- HlLAP (Q0KKA6); Haemaphysalis longicornis [Hatta 2006]
- LAP (A1Z0K2); Paragonimus westermani [Song 2008]
- LAP (A5K3U9); Plasmodium vivax, Plasmodium vivax Salvador I [Lee 2010, Rout 2016]
- LAP (H2CS62); Trypanosoma cruzi marinkellei [Timm 2017]
- LAP (Q7KF27); Leishmania major [Morty 2002, Timm 2017]
- lap (Q7X2C8); Geobacillus kaustophilus [Chi 2008]
- LAP (Q8IL11); Plasmodium falciparum, Plasmodium falciparum M17 [Stack 2007]
- lap (Q95V75); Leishmania donovani [Morty 2002]
- lap (Q95V76); Leishmania amazonensis [Morty 2002]
- lap (Q9HZQ8); Pseudomonas aeruginosa, Pseudomonas aeruginosa 1C, Pseudomonas aeruginosa ATCC 15692, Pseudomonas aeruginosa CIP 104116, Pseudomonas aeruginosa DSM 22644, Pseudomonas aeruginosa JCM 14847, Pseudomonas aeruginosa LMG 12228, Pseudomonas aeruginosa PRS 101 [Zhao 2018]
- lap1 (Q8J2N2); Aspergillus sojae, Aspergillus sojae GIM3.30 [Huang 2015]
- LAP3 (P00727); Bos taurus [Cappiello 2004, Cappiello 2006, Erhardt 2005, Kraft 2006]
- LAP3 (P28838); Homo sapiens [Wu 2019]
- LAPA1 (Q10712); Solanum lycopersicum [Duprez 2014]
- LAPA1 (Q10712) (gene lapA); Solanum lycopersicum [Fowler 2009]
- LAPA1 (Q10712), LapN (Q8GZD8); Solanum lycopersicum [Scranton 2012]
- LAPA1 (Q10712), LapN (Q8GZD8) (LAPA1 (Q10712): var. Ibiza F1; LapN (Q8GZD8): var. Ibiza F1); Solanum lycopersicum [Boulila-Zoghlami 2011]
- P91803 (two discrete LAPs genes, SmLAP1 and SmLAP2); Schistosoma mansoni [Rinaldi 2009]
- pepA (O32106); Bacillus subtilis, Bacillus subtilis Zj016 [Xi 2015]
- pepA (P0C6E1); Vibrio cholerae [Lutfullah 2009]
- pepA (P68767); Escherichia coli [Nguyen Le Minh 2016]
- pepA (Q5H4N2); Xanthomonas oryzae [Kim 2013]
- pepB (Q9RF52) (serovar typhimurium); Salmonella enterica [Mathew 2000]
- Q4A9M4; Mycoplasma hyopneumoniae [Jarocki 2015]
- Q6Q833; Trypanosoma brucei brucei [Timm 2017]
- Q9GQ37 (incomplete sequence missing 26 N-terminal amino acids); Schistosoma japonicum [McCarthy 2004]
- S-Lap7 (Q500X4), loopin-1 (Q7K2S9), S-Lap8 (Q7K5K9), S-Lap5 (Q8T4F1), S-Lap4 (Q95R35), S-Lap3 (Q961W5), S-Lap1 (Q9VSM6), S-Lap2 (Q9VSM7); Drosophila melanogaster [Laurinyecz 2019]
- SPAC13A11.05 (Q09735); Schizosaccharomyces pombe [Herrera-Camacho 2007]
- Tb08.28F14.550;Tb927.8.3060 (Q57W67); Trypanosoma brucei brucei, Trypanosoma brucei brucei 927/4 GU Tat10.1 [Pena-Diaz 2017]
- Tc00.1047053508799.240 (Q4DZJ3); Trypanosoma cruzi [Cadavid-Restrepo 2011]
- TM_0042 (Q9WXP9); Thermotoga maritima, Thermotoga maritima DSM 3109 [Ratnayake 2003]

Reaction and mechanism:
- release of an N-terminal amino acid, Xaa-/-Yaa-, in which Xaa is preferably Leu, but may be other amino acids including Pro although not Arg or Lys, and Yaa may be Pro. Amino acid amides and methyl esters are also readily hydrolysed, but rates on arylamides are exceedingly low (Lys528 is located near the entrance of the substrate pocket and is important for maximal activity by maintaining the appropriate structure of the substrate binding pocket); Homo sapiens [Goto 2006]
- release of an N-terminal amino acid, Xaa-/-Yaa-, in which Xaa is preferably Leu, but may be other amino acids including Pro although not Arg or Lys, and Yaa may be Pro. Amino acid amides and methyl esters are also readily hydrolysed, but rates on arylamides are exceedingly low (catalytic residues are Arg431 and Lys354); Solanum lycopersicum [Gu 2002]
- release of an N-terminal amino acid, Xaa-/-Yaa-, in which Xaa is preferably Leu, but may be other amino acids including Pro although not Arg or Lys, and Yaa may be Pro. Amino acid amides and methyl esters are also readily hydrolysed, but rates on arylamides are exceedingly low (exopeptidase); Sus scrofa [Grembecka 2003]
- release of an N-terminal amino acid, Xaa-/-Yaa-, in which Xaa is preferably Leu, but may be other amino acids including Pro although not Arg or Lys, and Yaa may be Pro. Amino acid amides and methyl esters are also readily hydrolysed, but rates on arylamides are exceedingly low (exoprotease, preference for N-terminal Leu, Met and Arg residues, low activity when Xaa is Gly or Trp, no activity when Xaa is Asp); Sus scrofa [Gu 2000]
- release of an N-terminal amino acid, Xaa-/-Yaa-, in which Xaa is preferably Leu, but may be other amino acids including Pro although not Arg or Lys, and Yaa may be Pro. Amino acid amides and methyl esters are also readily hydrolysed, but rates on arylamides are exceedingly low (exoprotease, preference for N-terminal Leu, Met and Arg residues, low activity when Xaa is Gly or Tyr, no activity when Xaa is Asp); Solanum lycopersicum [Gu 2000]
- release of an N-terminal amino acid, Xaa-/-Yaa-, in which Xaa is preferably Leu, but may be other amino acids including Pro although not Arg or Lys, and Yaa may be Pro. Amino acid amides and methyl esters are also readily hydrolysed, but rates on arylamides are exceedingly low (exoprotease, preference for N-terminal Leu, Met and Arg residues, low activity when Xaa is Gly, no activity when Xaa is Asp); Escherichia coli [Gu 2000]
- release of an N-terminal amino acid, Xaa-/-Yaa-, in which Xaa is preferably Leu, but may be other amino acids including Pro although not Arg or Lys, and Yaa may be Pro. Amino acid amides and methyl esters are also readily hydrolysed, but rates on arylamides are exceedingly low (mechanism); Sus scrofa, Bos taurus [Delange 1971, Kim 1993a, Straeter 1995, Burley 1991]
- release of an N-terminal amino acid, Xaa-/-Yaa-, in which Xaa is preferably Leu, but may be other amino acids including Pro although not Arg or Lys, and Yaa may be Pro. Amino acid amides and methyl esters are also readily hydrolysed, but rates on arylamides are exceedingly low (molecular modelling of enzyme-substrate binding); Bos taurus [Cappiello 2004]
- release of an N-terminal amino acid, Xaa-/-Yaa-, in which Xaa is preferably Leu, but may be other amino acids including Pro although not Arg or Lys, and Yaa may be Pro. Amino acid amides and methyl esters are also readily hydrolysed, but rates on arylamides are exceedingly low (prefers leucine and methionine as N-terminal amino acids); Streptomyces hygroscopicus [Karadzic 2002]
- release of an N-terminal amino acid, Xaa-/-Yaa-, in which Xaa is preferably Leu, but may be other amino acids including Pro although not Arg or Lys, and Yaa may be Pro. Amino acid amides and methyl esters are also readily hydrolysed, but rates on arylamides are exceedingly low (reaction mechanism, active site structure, conformation models using crystal structure); Bos taurus [Erhardt 2002]
- release of an N-terminal amino acid, Xaa-/-Yaa-, in which Xaa is preferably Leu, but may be other amino acids including Pro although not Arg or Lys, and Yaa may be Pro. Amino acid mides and methyl esters are also readily hydrolysed, but rates on arylamides are exceedingly low (endopeptidase); Schistosoma mansoni, Schistosoma japonicum [McCarthy 2004]
- release of an N-terminal amino acid, Xaa-/-Yaa-, in which Xaa is preferably Leu, but may be other amino acids including Pro although not Arg or Lys, and Yaa may be Pro. Amino acid mides and methyl esters are also readily hydrolysed, but rates on arylamides are exceedingly low (solid-state structure and structure of hydrated intermediates of the active site, catalytic mechanism, overview); Bos taurus [Erhardt 2005]
- release of an N-terminal amino acid, Xaa-/-Yaa-, in which Xaa is preferably Leu, but may be other amino acids including Pro although not Arg or Lys, and Yaa may be Pro. Amino acid mides and methyl esters are also readily hydrolysed, but rates on arylamides are exceedingly low (substrate-enzyme complex structure, molecular modeling); Bos taurus [Cappiello 2004]

Natural substrates and products:
- A-LAP plays a key role in the MHC class I antigen-presentation pathway, the enzyme is involved in the renin-angiotensin-system, RAS, and angiotensin II metabolism, and plays a role in blood pressure decrease through inactivation of angiotensin II, overview; Homo sapiens [Mitsui 2004]
- M17 leucine aminopeptidase LAP is a cytosolic metallo-exopeptidase that catalyzes the removal of amino acids from the peptide generated in the process of hemoglobin degradation; Plasmodium vivax [Lee 2010]
- MHJ_0461 binds heparin and interacts with DNA; Mycoplasma hyopneumoniae [Jarocki 2015]
- PILSAP is required for the development of vascular as well as hematopoietic system in embryoid bodies; Mus musculus [Abe 2006]
- PepA functions as a transcriptional repressor in regulatory cascade that controls virulence gene expression in Vibrio cholerae; Vibrio cholerae [Lutfullah 2009]
- alterations in intensity and number of isozymes in cold-acclimated plants, bark and leaf; Nerium oleander [Syros 2005]
- broad substrate specificity towards naturally occurring peptide hormones, while the enzyme hydrolyzes synthetic substrate in vitro with specificity for leucine, enzyme plays a role in regulation of blood pressure through the inactivation of angiotensin II and/or the generation of bradykinin in the kidney; Homo sapiens [Hattori 2000]
- enzyme activity is regulated on the transcriptional level; Crassostrea gigas [Donald 2003]
- enzyme inhibition causes hypertension; Homo sapiens [Goto 2006]
- no growth on QL, FL, YL, WL, IL, VL, KL, GL, RL, and PL; Salmonella enterica [Mathew 2000]
- proteolysis of ACTH-(6-9)-PGP peptide in rat blood and plasma occurs mainly under the effect of enzymes whose action is similar to leucine aminopeptidase; Rattus norvegicus, Rattus norvegicus Wistar [Shevchenko 2016]
- rMHJ_0461 binds plasminogen and facilitates plasmin conversion; Mycoplasma hyopneumoniae [Jarocki 2015]
- the enzyme affects RhoA activation and that influences the proper function of endothelial cells; Mus musculus [Suzuki 2007]
- the enzyme functions in the terminal stages of hemoglobin digestion; Plasmodium falciparum, Plasmodium falciparum M17 [Skinner-Adams 2007]
- the enzyme generates and regulates the internal pool of free amino acids and therefore represents a target for antimalarial drugs; Plasmodium falciparum, Plasmodium falciparum M17 [Stack 2007]
- the enzyme has tissue-specifici physiological roles, e.g. trimmíng of the N-terminus of antigenic peptides for presentation or in eye cataract, overview; Homo sapiens [Straeter 2004b]
- the enzyme has tissue-specifici physiological roles, overview; Sus scrofa [Straeter 2004b]
- the enzyme has tissue-specifici physiological roles, overview, active site structure and zinc-binding, mechanism; Bos taurus [Straeter 2004b]
- the enzyme is important in the generation and regulation of free amino acids that are used in protein anabolism and for maintaining osmotic stability within the infected erythrocyte, enzyme inhibition, e.g. by bestatin, blocks intraerythrocytic development of malaria parasites; Plasmodium falciparum [Gardiner 2006]
- the enzyme is involved in peptide trimming, e.g. for the generation of most HLA class I-binding peptide, in the endoplasmic reticulum in concert with other aminopeptidases, overview; Homo sapiens [Fruci 2006]
- the enzyme is involved in processing of precursor peptides, and in destruction of antigenic peptides to limit antigen presentation to MHC class I molecules in the endoplasmic reticulum lumen, pathway overview; Homo sapiens [Hattori 2004]
- the enzyme is required for DNA synthesis and plays an important role in angiogenesis by regulating the proliferation and migration of endothelial cells, mechanism via vascular endothelial growth factor and stimulation of S6 kinase, overview; Mus musculus [Yamazaki 2004]
- the enzyme probably is involved in fertility and parasite survival; Setaria cervi [Pokharel 2006]
- Ala-Leu + H2O -> Ala + Leu; Salmonella enterica [Mathew 2000]
- angiotensin II + H2O -> angiotensin IV + ? (product: through angiotensin III); Homo sapiens [Hattori 2000]
- angiotensin II + H2O -> Asp + angiotensin III (i.e. Asp-Tyr-Arg-Val-Tyr-Ile-His-Pro-Phe; product: i.e. Tyr-Arg-Val-Tyr-Ile-His-Pro-Phe); Homo sapiens [Mitsui 2004]
- Asn-Leu + H2O -> Asn + Leu; Salmonella enterica [Mathew 2000]
- Asp-Leu + H2O -> Asp + Leu; Salmonella enterica [Mathew 2000]
- Cys-Gly + H2O -> Cys + Gly (the enzyme plays a role in glutathione turnover); Bos taurus [Cappiello 2004]
- Cys-Leu + H2O -> Cys + Leu; Salmonella enterica [Mathew 2000]
- cysteinylglycine + H2O -> cysteine + glycine (involved in the metabolism of glutathione and glutathione S-conjugates, major cysteinylglycine-hydrolysing activity); Rattus norvegicus [Jösch 2003]
- cysteinylglycine + H2O -> cysteine + glycine (involved in turnover of glutathione); Bos taurus [Cappiello 2004]
- Glu-Leu + H2O -> Glu + Leu; Salmonella enterica [Mathew 2000]
- His-Leu + H2O -> His + Leu; Salmonella enterica [Mathew 2000]
- kallidin + H2O -> Leu + bradykinin (i.e. LRPPGFSPFR; product: i.e. RPPGFSPFR); Homo sapiens [Hattori 2000]
- L-Leu-7-amido-4-methylcoumarin + H2O -> L-Leu + 7-amino-4-methylcoumarin; Fasciola gigantica [Changklungmoa 2012]
- Leu-Leu + H2O -> Leu + Leu; Salmonella enterica [Mathew 2000]
- Met-Leu + H2O -> Met + Leu; Salmonella enterica [Mathew 2000]
- phosphatidylinositol-dependent kinase-1 + H2O -> ? (i.e. PDK1, removal of 9 amino acids from the N-terminus of the kinase, which allows S6 kinase to associate with PDK1 and the enzyme upon vascular endothelial growth factor stimulation); Mus musculus [Yamazaki 2004]
- Proteins + H2O -> ? (Leu5-enkephalin); Homo sapiens [Lauffart 1988]
- Proteins + H2O -> ? (e.g. luliberin); Homo sapiens [Lauffart 1988]
- Proteins + H2O -> ? (glucagon); Vibrio proteolyticus [Prescott 1976]
- Proteins + H2O -> ? (oxidized beta chain of insulin); Lactobacillus acidophilus, Brevibacterium linens [Machuga 1984, Foissy 1978]
- Ser-Leu + H2O -> Ser + Leu; Salmonella enterica [Mathew 2000]
- Thr-Leu + H2O -> Thr + Leu; Salmonella enterica [Mathew 2000]

References:
[Delange 1971] Delange, R.J.; Smith, E.L. Leucine aminopeptidase and other N-terminal exopeptidases (1971), The Enzymes, 2nd Ed. (Boyer, P. D. , Lardy, H. , Myrbäck, K. , eds. ), 3, 81-118.
[Prescott 1976] Prescott, J.M.; Wilkes, S.H. Aeromonas aminopeptidase (1976), Methods Enzymol., 45, 530-543.
[Lauffart 1988] Lauffart, B.; McDermott, J.; Gibson, A.; Mantle, D. Purification and characterization of leucine aminopeptidase from human cerebral cortex (1988), Biochem. Soc. Trans., 16, 850-851.
[Machuga 1984] Machuga, E.J.; Ives, D.H. Isolation and characterization of an aminopeptidase from Lactobacillus acidophilus (1984), Biochim. Biophys. Acta, 789, 26-36.
[Foissy 1978] Foissy, H. Some properties of aminopeptidase from Brevibacterium linens (1978), FEMS Microbiol. Lett., 3, 207-210.
[Kim 1993a] Kim, H.; Lipscomb, W.N. X-ray crystallographic determination of the structure of bovine lens leucine aminopeptidase complexed with amastatin: Formulation of a catalytic mechanism featuring a gem-diolate transition state (1993), Biochemistry, 32, 8465-8478.
[Straeter 1995] Straeter, N.; Lipscomb, W.N. Two-metal ion mechanism of bovine lens leucine aminopeptidase: Active site solvent structure and binding mode of L-leucinal, a gem-diolate transition state analogue, by x-ray crystallography (1995), Biochemistry, 34, 14792-14800.
[Burley 1991] Burley, S.K.; David, P.R.; Lipscomb, W.N. Leucine aminopeptidase: Bestatin inhibition and a model for enzyme-catalyzed peptide hydrolysis (1991), Proc. Natl. Acad. Sci. USA, 88, 6916-6920.
[Mathew 2000] Mathew, Z.; Knox, T.M.; Miller, C.G. Salmonella enterica serovar Typhimurium peptidase B is a leucyl aminopeptidase with specificity for acidic amino acids (2000), J. Bacteriol., 182, 3383-3393.
[Cappiello 2004] Cappiello, M.; Lazzarotti, A.; Buono, F.; Scaloni, A.; D'ambrosio, C.; Amodeo, P.; Mendez, B.L.; Pelosi, P.; Del Corso, A.; Mura, U. New role for leucyl aminopeptidase in glutathione turnover (2004), Biochem. J., 378, 35-44.
[Jösch 2003] Jösch, C.; Klotz, L.O.; Sies, H. Identification of cytosolic leucyl aminopeptidase (EC 3.4.11.1) as the major cysteinylglycine-hydrolysing activity in rat liver (2003), Biol. Chem., 384, 213-218.
[Erhardt 2002] Erhardt, S.; Weston, J. Development of a working model of the active site in bovine lens leucine aminopeptidase: a density functional investigation (2002), ChemBioChem, 3, 101-104.
[Donald 2003] Donald, K.M.; Day, A.J.; Smerdon, G.R.; Cross, L.J.; Hawkins, A.J.S. Quantification of gene transcription and enzyme activity for functionally important proteolytic enzymes during early development in the Pacific oyster Crassostrea gigas (2003), Comp. Biochem. Physiol. B, 136, 383-392.
[Gu 2000] Gu, Y.Q.; Walling, L.L. Specificity of the wound-induced leucine aminopeptidase (LAP-A) of tomato. Activity on dipeptide and tripeptide substrates (2000), Eur. J. Biochem., 267, 1178-1187.
[Gu 2002] Gu, Y.Q.; Walling, L.L. Identification of residues critical for activity of the wound-induced leucine aminopeptidase (LAP-A) of tomato (2002), Eur. J. Biochem., 269, 1630-1640.
[Hattori 2000] Hattori, A.; Kitatani, K.; Matsumoto, H.; Miyazawa, S.; Rogi, T.; Tsuruoka, N.; Mizutani, S.; Natori, Y.; Tsujimoto, M. Characterization of recombinant human adipocyte-derived leucine aminopeptidase expressed in chinese hamster ovary cells (2000), J. Biochem., 128, 755-762.
[Morty 2002] Morty, R.E.; Morehead, J. Cloning and characterization of a leucyl aminopeptidase from three pathogenic Leishmania species (2002), J. Biol. Chem., 29, 26057-26065.
[Karadzic 2002] Karadzic, I.; Izrael, L.; Gojgic-Cvijovic, G.; Vujcic, Z. Leucine aminopeptidase from Streptomyces hygroscopicus is controlled by a low molecular weight inhibitor (2002), J. Biosci. Bioeng., 94, 309-314.
[Grembecka 2003] Grembecka, J.; Mucha, A.; Cierpicki, T.; Kafarski, P. The most potent organophosphorus inhibitors of leucine aminopeptidase. Structure-based design, chemistry, and activity (2003), J. Med. Chem., 46, 2641-2655.
[Cappiello 2006] Cappiello, M.; Alterio, V.; Amodeo, P.; Del Corso, A.; Scaloni, A.; Pedone, C.; Moschini, R.; De Donatis, G.M.; De Simone, G.; Mura, U. Metal ion substitution in the catalytic site greatly affects the binding of sulfhydryl-containing compounds to leucyl aminopeptidase (2006), Biochemistry, 45, 3226-3234.
[Mitsui 2004] Mitsui, T.; Nomura, S.; Itakura, A.; Mizutani, S. Role of aminopeptidases in the blood pressure regulation (2004), Biol. Pharm. Bull., 27, 768-771.
[Hattori 2004] Hattori, A.; Tsujimoto, M. Processing of antigenic peptides by aminopeptidases (2004), Biol. Pharm. Bull., 27, 777-780.
[Yamazaki 2004] Yamazaki, T.; Akada, T.; Niizeki, O.; Suzuki, T.; Miyashita, H.; Sato, Y. Puromycin-insensitive leucyl-specific aminopeptidase (PILSAP) binds and catalyzes PDK1, allowing VEGF-stimulated activation of S6K for endothelial cell proliferation and angiogenesis (2004), Blood, 104, 2345-2352.
[Goto 2006] Goto, Y.; Hattori, A.; Ishii, Y.; Tsujimoto, M. Reduced activity of the hypertension-associated Lys528Arg mutant of human adipocyte-derived leucine aminopeptidase (A-LAP)/ER-aminopeptidase-1 (2006), FEBS Lett., 580, 1833-1838.
[Pokharel 2006] Pokharel, D.R.; Rai, R.; Kumar, P.; Chaturvedi, C.M.; Rathaur, S. Tissue localization of collagenase and leucine aminopeptidase in the bovine filarial parasite Setaria cervi (2006), Filaria J., 5, DOI:10.1186/1475-2883-5-7.
[Straeter 2004b] Straeter, N.; Lipscomb, W.N. Leucyl aminopeptidase (animal) (2004), Handbook of Proteolytic Enzymes (2nd Edition), 1, 896-901.
[McCarthy 2004] McCarthy, E.; Stack, C.; Donnelly, S.M.; Doyle, S.; Mann, V.H.; Brindley, P.J.; Stewart, M.; Day, T.A.; Maule, A.G.; Dalton, J.P. Leucine aminopeptidase of the human blood flukes, Schistosoma mansoni and Schistosoma japonicum (2004), Int. J. Parasitol., 34, 703-714.
[Erhardt 2005] Erhardt, S.; Jaime, E.; Weston, J. A water sluice is generated in the active site of bovine lens leucine aminopeptidase (2005), J. Am. Chem. Soc., 127, 3654-3655.
[Russo 2004] Russo, S.; Baumann, U. Crystal structure of a dodecameric tetrahedral-shaped aminopeptidase (2004), J. Biol. Chem., 279, 51275-51281.
[Gardiner 2006] Gardiner, D.L.; Trenholme, K.R.; Skinner-Adams, T.S.; Stack, C.M.; Dalton, J.P. Overexpression of leucyl aminopeptidase in Plasmodium falciparum parasites. Target for the antimalarial activity of bestatin (2006), J. Biol. Chem., 281, 1741-1745.
[Fruci 2006] Fruci, D.; Ferracuti, S.; Limongi, M.Z.; Cunsolo, V.; Giorda, E.; Fraioli, R.; Sibilio, L.; Carroll, O.; Hattori, A.; Van Endert, P.M.; Giacomini, P. Expression of endoplasmic reticulum aminopeptidases in EBV-B cell lines from healthy donors and in leukemia/lymphoma, carcinoma, and melanoma cell lines (2006), J. Immunol., 176, 4869-4879.
[Syros 2005] Syros, T.; Yupsanis, T.; Petkou, D.; Economou, A.S. Protein, leucine aminopeptidase, esterase, acid phosphatase and photosynthetic responses of oleander (Nerium oleander L.) during cold acclimation and freezing treatments (2005), J. Plant Physiol., 162, 886-894.
[Herrera-Camacho 2007] Herrera-Camacho, I.; Rosas-Murrieta, N.H.; Rojo-Dominguez, A.; Millan, L.; Reyes-Leyva, J.; Santos-Lopez, G.; Suarez-Rendueles, P. Biochemical characterization and structural prediction of a novel cytosolic leucyl aminopeptidase of the M17 family from Schizosaccharomyces pombe (2007), FEBS J., 274, 6228-6240.
[Kraft 2006] Kraft, M.; Schleberger, C.; Weckesser, J.; Schulz, G.E. Binding structure of the leucine aminopeptidase inhibitor microginin FR1 (2006), FEBS Lett., 580, 6943-6947.
[Abe 2006] Abe, M.; Sato, Y. Puromycin insensitive leucyl-specific aminopeptidase (PILSAP) is required for the development of vascular as well as hematopoietic system in embryoid bodies (2006), Genes Cells, 11, 719-729.
[Hatta 2006] Hatta, T.; Kazama, K.; Miyoshi, T.; Umemiya, R.; Liao, M.; Inoue, N.; Xuan, X.; Tsuji, N.; Fujisaki, K. Identification and characterisation of a leucine aminopeptidase from the hard tick Haemaphysalis longicornis (2006), Int. J. Parasitol., 36, 1123-1132.
[Stack 2007] Stack, C.M.; Lowther, J.; Cunningham, E.; Donnelly, S.; Gardiner, D.L.; Trenholme, K.R.; Skinner-Adams, T.S.; Teuscher, F.; Grembecka, J.; Mucha, A.; Kafarski, P.; Lua, L.; Bell, A.; Dalton, J.P. Characterization of the Plasmodium falciparum M17 leucyl aminopeptidase. A protease involved in amino acid regulation with potential for antimalarial drug development (2007), J. Biol. Chem., 282, 2069-2080.
[Suzuki 2007] Suzuki, T.; Abe, M.; Miyashita, H.; Kobayashi, T.; Sato, Y. Puromycin insensitive leucyl-specific aminopeptidase (PILSAP) affects RhoA activation in endothelial cells (2007), J. Cell. Physiol., 211, 708-715.
[Skinner-Adams 2007] Skinner-Adams, T.S.; Lowther, J.; Teuscher, F.; Stack, C.M.; Grembecka, J.; Mucha, A.; Kafarski, P.; Trenholme, K.R.; Dalton, J.P.; Gardiner, D.L. Identification of phosphinate dipeptide analog inhibitors directed against the Plasmodium falciparum M17 leucine aminopeptidase as lead antimalarial compounds (2007), J. Med. Chem., 50, 6024-6031.
[Chi 2008] Chi, M.C.; Ong, P.L.; Hsu, W.H.; Chen, Y.H.; Huang, H.B.; Lin, L.L. Role of the invariant Asn345 and Asn435 residues in a leucine aminopeptidase from Bacillus kaustophilus as evaluated by site-directed mutagenesis (2008), Int. J. Biol. Macromol., 43, 481-487.
[Song 2008] Song, S.M.; Park, J.H.; Kim, J.; Kim, S.I.; Hong, Y.C.; Kong, H.H.; Chung, D.I. Identification and characterization of Paragonimus westermani leucine aminopeptidase (2008), Parasitol. Int., 57, 334-341.
[Lutfullah 2009] Lutfullah, G.; Azhar, N.; Amin, F.; Khan, Z.; Azim, M.K.; Shouqat, K.; Noor, S.; Ali, R. Structural bioinformatics of Vibrio cholerae aminopeptidase A (PepA) monomer (2009), Protein Pept. Lett., 16, 36-45.
[Rinaldi 2009] Rinaldi, G.; Morales, M.E.; Alrefaei, Y.N.; Cancela, M.; Castillo, E.; Dalton, J.P.; Tort, J.F.; Brindley, P.J. RNA interference targeting leucine aminopeptidase blocks hatching of Schistosoma mansoni eggs (2009), Mol. Biochem. Parasitol., 167, 118-126.
[Lee 2010] Lee, J.Y.; Song, S.M.; Seok, J.W.; Jha, B.K.; Han, E.T.; Song, H.O.; Yu, H.S.; Hong, Y.; Kong, H.H.; Chung, D.I. M17 leucine aminopeptidase of the human malaria parasite Plasmodium vivax (2010), Mol. Biochem. Parasitol., 170, 45-48.
[Jia 2009] Jia, H.; Terkawi, M.A.; Aboge, G.O.; Goo, Y.K.; Luo, Y.; Li, Y.; Yamagishi, J.; Nishikawa, Y.; Igarashi, I.; Sugimoto, C.; Fujisaki, K.; Xuan, X. Characterization of a leucine aminopeptidase of Babesia gibsoni (2009), Parasitology, 136, 945-952.
[Fowler 2009] Fowler, J.H.; Narvaez-Vasquez, J.; Aromdee, D.N.; Pautot, V.; Holzer, F.M.; Walling, L.L. Leucine aminopeptidase regulates defense and wound signaling in tomato downstream of jasmonic acid (2009), Plant Cell, 21, 1239-1251.
[Cadavid-Restrepo 2011] Cadavid-Restrepo, G.; Gastardelo, T.; Faudry, E.; De Almeida, H.; Bastos, I.; Negreiros, R.; Lima, M.; Assump?ß?£o, T.; Almeida, K.; Ragno, M.; Ebel, C.; Ribeiro, B.; Felix, C.; Santana, J. The major leucyl aminopeptidase of Trypanosoma cruzi (LAPTc) assembles into a homohexamer and belongs to the M17 family of metallopeptidases (2011), BMC Biochem., 12, 46.
[Kang 2011] Kang, J.; Ju, H.; Sohn, W.; Na, B. Molecular cloning and characterization of a M17 leucine aminopeptidase of Cryptosporidium parvum (2011), Parasitology, 138, 682-690.
[Boulila-Zoghlami 2011] Boulila-Zoghlami, L.; Gallusci, P.; Holzer, F.M.; Basset, G.J.; Djebali, W.; Chaibi, W.; Walling, L.L.; Brouquisse, R. Up-regulation of leucine aminopeptidase-A in cadmium-treated tomato roots (2011), Planta, 234, 857-863.
[Dura 2005] Dura, M.A.; Receveur-Brechot, V.; Andrieu, J.P.; Ebel, C.; Schoehn, G.; Roussel, A.; Franzetti, B. Characterization of a TET-like aminopeptidase complex from the hyperthermophilic archaeon Pyrococcus horikoshii (2005), Biochemistry, 44, 3477-3486.
[Borissenko 2005] Borissenko, L.; Groll, M. Crystal structure of TET protease reveals complementary protein degradation pathways in prokaryotes (2005), J. Mol. Biol., 346, 1207-1219.
[Slutskaya 2012] Slutskaya, E.S.; Bezsudnova, E.Y.; Mardanov, A.V.; Gumerov, V.M.; Rakitina, T.V.; Popov, V.O.; Lipkin, V.M. Characterization of a novel M42 aminopeptidase from crenarchaeon Desulfurococcus kamchatkensis (2012), Dokl. Biochem. Biophys., 442, 30-32.
[Duprez 2014] Duprez, K.; Scranton, M.A.; Walling, L.L.; Fan, L. Structure of tomato wound-induced leucine aminopeptidase sheds light on substrate specificity (2014), Acta Crystallogr. Sect. D, 70, 1649-1658.
[Changklungmoa 2012] Changklungmoa, N.; Chaithirayanon, K.; Kueakhai, P.; Meemon, K.; Riengrojpitak, S.; Sobhon, P. Molecular cloning and characterization of leucine aminopeptidase from Fasciola gigantica (2012), Exp. Parasitol., 131, 283-291.
[Scranton 2012] Scranton, M.A.; Yee, A.; Park, S.Y.; Walling, L.L. Plant leucine aminopeptidases moonlight as molecular chaperones to alleviate stress-induced damage (2012), J. Biol. Chem., 287, 18408-18417.
[Papakyriakou 2015] Papakyriakou, A.; Zervoudi, E.; Tsoukalidou, S.; Mauvais, F.X.; Sfyroera, G.; Mastellos, D.C.; van Endert, P.; Theodorakis, E.A.; Vourloumis, D.; Stratikos, E. 3,4-diaminobenzoic acid derivatives as inhibitors of the oxytocinase subfamily of m1 aminopeptidases with immune-regulating properties (2015), J. Med. Chem., 58, 1524-1543.
[Kim 2013] Kim, J.K.; Natarajan, S.; Park, H.; Huynh, K.H.; Lee, S.H.; Kim, J.G.; Ahn, Y.J.; Kang, L.W. Crystal structure of XoLAP, a leucine aminopeptidase, from Xanthomonas oryzae pv. oryzae (2013), J. Microbiol., 51, 627-632.
[Kang 2012] Kang, J.; Ju, H.; Ju, J.; Sohn, W.; Kim, T.; Bahk, Y.; Hong, S.; Na, B. Comparative biochemical and functional properties of two leucine aminopeptidases of Clonorchis sinensis (2012), Mol. Biochem. Parasitol., 182, 17-26.
[Deng 2012] Deng, C.; Sun, J.; Li, X.; Wang, L.; Hu, X.; Wang, X.; Chen, W.; Lv, X.; Liang, C.; Li, W.; Huang, Y.; Li, R.; Wu, Z.; Yu, X.; Xu, J. Molecular identification and characterization of leucine aminopeptidase 2, an excretory-secretory product of Clonorchis sinensis (2012), Mol. Biol. Rep., 39, 9817-9826.
[Jarocki 2015] Jarocki, V.M.; Santos, J.; Tacchi, J.L.; Raymond, B.B.; Deutscher, A.T.; Jenkins, C.; Padula, M.P.; Djordjevic, S.P. MHJ_0461 is a multifunctional leucine aminopeptidase on the surface of Mycoplasma hyopneumoniae (2015), Open biology, 5, 140175.
[Ratnayake 2003] Ratnayake, S.; Selvarkumar, P.; Hayashi, K. A putative proline iminopeptidase of Thermotoga maritima is a leucine aminopeptidase with lysine-p-nitroanilide hydrolyzing activity (2003), Enzyme Microb. Technol., 32, 414-421 .
[Huang 2015] Huang, W.Q.; Zhong, L.F.; Meng, Z.Z.; You, Z.J.; Li, J.Z.; Luo, X.C. The structure and enzyme characteristics of a recombinant leucine aminopeptidase rLap1 from Aspergillus sojae and its application in debittering (2015), Appl. Biochem. Biotechnol., 177, 190-206 .
[Rout 2016] Rout, S.; Mahapatra, R.K. In silico screening of novel inhibitors of M17 leucine amino peptidase (LAP) of Plasmodium vivax as therapeutic candidate (2016), Biomed. Pharmacother., 82, 192-201 .
[Zhang 2018a] Zhang, H.; Wang, H.; Liu, R.; Wang, L.; Song, L. Cloning and characterization of a leucine aminopeptidase from Pseudoalteromonas telluritireducens DSM 16098, a strain isolated from hydrothermal vents fluid (2018), Deep-Sea Res. Part I: Oceanogr. Res. Pap., 138, 114-121 .
[Wu 2019] Wu, H.; Jiang, W.; Li, B.; Yang, H.; Zhao, X.; Zhang, H.; Wang, S.; Peng, L.; Wang, L.; Wang, X.; Dai, G.; Fang, C. A new method to evaluate the enzyme-suppressing activity of a leucine aminopeptidase 3 inhibitor (2019), Drug Discov. Ther., 13, 17-21 .
[Zhao 2018] Zhao, T.; Zhang, Y.; Wu, H.; Wang, D.; Chen, Y.; Zhu, M.-J.; Ma, L.Z. Extracellular aminopeptidase modulates biofilm development of Pseudomonas aeruginosa by affecting matrix exopolysaccharide and bacterial cell death (2018), Environ. Microbiol. Rep., 10, 583-593 .
[Zhang 2018b] Zhang, S.; Cai, X.; Luo, X.; Wang, S.; Guo, A.; Hou, J.; Wu, R. Molecular cloning and characterization of leucine aminopeptidase gene from Taenia pisiformis (2018), Exp. Parasitol., 186, 1-9 .
[Nguyen Le Minh 2016] Nguyen Le Minh, P.; Nadal, M.; Charlier, D. The trigger enzyme PepA (aminopeptidase A) of Escherichia coli, a transcriptional repressor that generates positive supercoiling (2016), FEBS Lett., 590, 1816-1825 .
[Wu 2018] Wu, M.; Yan, M.; Xu, J.; Liang, Y.; Gu, X.; Xie, Y.; Jing, B.; Lai, W.; Peng, X.; Yang, G. Expression, tissue localization and serodiagnostic potential of Echinococcus granulosus leucine aminopeptidase (2018), Int. J. Mol. Sci., 19, 1063-1075 .
[Xi 2015] Xi, H.; Tian, Y.; Zhou, N.; Zhou, Z.; Shen, W. Characterization of an N-glycosylated Bacillus subtilis leucine aminopeptidase expressed in Pichia pastoris (2015), J. Basic Microbiol., 55, 236-246 .
[Timm 2017] Timm, J.; Valente, M.; Garcixada-Caballero, D.; Wilson, K.; Gonzalez-Pacanowska, D. Structural characterization of acidic M17 leucine aminopeptidases from the TriTryps and evaluation of their role in nutrient starvation in Trypanosoma brucei (2017), mSphere, 2, e00226-17 .
[Laurinyecz 2019] Laurinyecz, B.; Vedelek, V.; Kovacs, A.L.; Szilasi, K.; Lipinszki, Z.; Slezak, C.; Darula, Z.; Juhasz, G.; Sinka, R. Sperm-leucylaminopeptidases are required for male fertility as structural components of mitochondrial paracrystalline material in Drosophila melanogaster sperm (2019), PLoS Genet., 15, e1007987 .
[Lee 2015] Lee, Y.R.; Na, B.K.; Moon, E.K.; Song, S.M.; Joo, S.Y.; Kong, H.H.; Goo, Y.K.; Chung, D.I.; Hong, Y. Essential role for an M17 leucine aminopeptidase in encystation of Acanthamoeba castellanii (2015), PLoS ONE, 10, e0129884 .
[Pena-Diaz 2017] Pena-Diaz, P.; Vancova, M.; Resl, C.; Field, M.C.; Lukes, J. A leucine aminopeptidase is involved in kinetoplast DNA segregation in Trypanosoma brucei (2017), PLoS Pathog., 13, e1006310 .
[Shevchenko 2016] Shevchenko, K.; Dulov, S.; Andreeva, L.; Nagaev, I.; Shevchenko, V.; Radilov, A.; Myasoedov, N. Stability of His-Phe-Arg-Trp-Pro-Gly-Pro to leucine aminopeptidase, carboxypeptidase Y, and rat nasal mucus, blood, and plasma (2016), Russ. J. Bioorg. Chem., 42, 153-161 .